Pathway figure: Role of Tumor-Associated Myeloid Cells in Breast Cancer
Paper: Role of Tumor-Associated Myeloid Cells in Breast Cancer. Yoon Jin Cha, et al. Cells. 2020 Aug;9(8):1785. PMC7464644, Figure 3
Candidate Homo sapiens genes, from OCR of the figure and alias matching: STAT3, MMP9, ARG1

Caption: The role of myeloid-derived suppressor cells (MDSCs) in breast cancer: Common immunogenic pathways of MDSCs in breast cancer progression are the induction of immunosuppression by iNOS, NOS, ROS, Arg1, IL-10, TGF-β, and PD-L1, thus facilitating immune evasion of tumor cells. Non-immunogenic mechanisms include the enhancement of cancer stemness by the nitric oxide (NO)-induced Notch/ signal transducer and activator of transcription 3 (STAT3) pathway, matrix metallopeptidase (MMP) 9, and chitinase 3-like 1 and the promotion of tumor invasiveness by the IL-6/IL6Rα/STAT pathway, phosphoinositide 3-kinase (PI3K)-Akt-mammalian target of rapamycin (mTOR) pathway, and MMP upregulation. During metastasis, MDSCs differentiate into osteoclasts, which increases osteolytic bone metastasis and promotes MMP, TGF-β1, VEGF, IL-10, and versican secretion, and into metastasis-associated macrophages.
